microRNA: gga-miR-34b-5p
Species: Gallus gallus
Database: miRTarBase
Content: experimentally tested microRNA to target interactions; genes are those of the organism named

Repressed targets with strong evidence (1):
- IFIH1 (interferon induced with helicase C domain 1): ELISA, Luciferase reporter assay, qRT-PCR, Western blot; PMID 28194372
